5-dimethylamiloride
Rattus norvegicus, Comparative Toxicogenomics Database, MeSH C039465

Interactions in context:
- 5-dimethylamiloride inhibits the reaction [SLC22A3 protein results in increased uptake of 1-Methyl-4-phenylpyridinium] (PMID 9830022)
- [5-dimethylamiloride results in decreased activity of SLC9A3 protein] which results in increased secretion of Bicarbonates (PMID 12881227)

Effects on cell and tissue processes:
- 5-dimethylamiloride results in decreased cell population proliferation, in Lung, Pericytes (PMID 10926548)
